Text mining of the figure suggests these Homo sapiens genes: STAT1, PTP4A3, STAT5A, STAT5B, HDAC4, STAT6, STAT4, STAT3, STAT2

Caption: ABT-868-induced inhibition of PRL-3 is due to targeting upstream FLT3-ITD and Stat pathway. HDAC4 physically interacts with PRL-3. SAHA mediated degradation of PRL-3 is dependent on the proteasome pathway.
Paper: PRL-3, a Metastasis Associated Tyrosine Phosphatase, Is Involved in FLT3-ITD Signaling and Implicated in Anti-AML Therapy. Jianbiao Zhou, et al. PLoS One. 2011;6(5):e19798. PMC3093398, F7
Pathway figure: PRL-3, a Metastasis Associated Tyrosine Phosphatase, Is Involved in FLT3-ITD Signaling and Implicated in Anti-AML Therapy
